Relations of Homo sapiens PGD in PhosphoSitePlus, through Pathway Commons

PGD has its phosphorylation controlled by FYN [PMID 30824700].